Text mining of the figure suggests these Homo sapiens genes: TNF, TRAF1, TRAF2, TRAF3, TRAF5, TRAF6, TRAF4, TRAF7

Caption: Ligands that belong to tumor necrosis factor (TNF) superfamily are originally expressed on cell surfaces. Most of them are oligomerized into trimers and later cleaved by metalloproteases. On cell plasma membrane, the binding between TNF ligands and their receptors in the tumor necrosis factor receptor (TNFR) superfamily initiates multiple intracellular signaling pathways. For instance, the cytoplasmic region of TNFR after ligand binding will recruit the scaffold protein called TNF receptor associated factor (TRAF), which will further turn on the NF-κB signaling pathway. NF-κB is an important transcription factor in inflammation as an activator of numerous pro-inflammatory cytokines and chemokines. The red dashed arrow in the figure indicates the cleavage of TNF ligands into their soluble forms, while the black arrows illustrate the downstream signaling pathways activated by TNF ligand-receptor interactions.
Paper: A Systematic Test of Receptor Binding Kinetics for Ligands in Tumor Necrosis Factor Superfamily by Computational Simulations. Zhaoqian Su, et al. Int J Mol Sci. 2020 Mar;21(5):1778. PMC7084274, F1
Pathway figure: Ligands that belong to tumor necrosis factor (TNF) superfamily are originally expressed on cell surfaces
